Putative tagatose-6-phosphate ketose/aldose isomerase (agaS, b3136, UniProt P42907)

Organism: Escherichia coli K-12 MG1655
EC: 3.5.99.-
General function: carbohydrate metabolic process
Specific function: May be a tagatose-6-phosphate ketose/aldose isomerase.

Gene Ontology
Function: carbohydrate binding; carbohydrate metabolic process; intramolecular oxidoreductase activity, interconverting aldoses and ketoses